AMP biosynthesis via salvage pathway in Desulfitobacterium hafniense (strain DSM 10664 / DCB-2)

Class: Purine metabolism

Sub-pathway: AMP from ADP
Step 1 of 1: Adenylate kinase, gene adk (Dhaf_0443), UniProt B8G1Y7, EC 2.7.4.3
  AMP + ATP = 2 ADP [RHEA:12973]
  Location: Cytoplasm
  Function: Catalyzes the reversible transfer of the terminal phosphate group between ATP and AMP. Plays an important role in cellular energy homeostasis and in adenine nucleotide metabolism.
  Evidence for the pathway: by sequence model

Sub-pathway: AMP from adenine
Step 1 of 1: Adenine phosphoribosyltransferase, gene apt (Dhaf_3610), UniProt B8FQU0, EC 2.4.2.7
  AMP + diphosphate = 5-phospho-alpha-D-ribose 1-diphosphate + adenine [RHEA:16609]
  Location: Cytoplasm
  Evidence for the pathway: by sequence model
